Ribosomal RNA large subunit methyltransferase F (rlmF, b0807, UniProt P75782); also called 23S rRNA mA1618 methyltransferase, rRNA adenine N-6-methyltransferase

Organism: Escherichia coli K-12 MG1655
EC: 2.1.1.181
Location: Cytoplasm (Potential)
General function: Involved in rRNA (adenine-N6-)-methyltransferase activity
Specific function: Specifically methylates the adenine in position 1618 of 23S rRNA

Reactions
S-Adenosylmethionine + rRNA <=> S-Adenosylhomocysteine + rRNA containing N6-methyladenine

Metabolites
S-Adenosylhomocysteine; S-Adenosylmethionine

Gene Ontology
Component: cell part; cytoplasm; intracellular part
Function: catalytic activity; methyltransferase activity; N-methyltransferase activity; rRNA (adenine-N6-)-methyltransferase activity; transferase activity; transferase activity, transferring one-carbon groups
Process: cellular macromolecule metabolic process; macromolecule metabolic process; metabolic process; ncRNA metabolic process; RNA metabolic process; rRNA metabolic process; rRNA processing

References
PMID 9278503, PMID 16738553, PMID 8905232, PMID 18021804